Equation: an N-acyl-D-mannosamine 6-phosphate + phosphoenolpyruvate + H2O = an N-acylneuraminate 9-phosphate + phosphate
Left side:
- an N-acyl-D-mannosamine 6-phosphate [N-acyl-D-mannosamine 6-phosphate(2−)]: CHEBI:57666; formula C7H11NO9PR, charge -2; SMILES *C(=O)N[C@H](C=O)[C@@H](O)[C@H](O)[C@H](O)COP(=O)([O-])[O-]
- phosphoenolpyruvate [phosphonatoenolpyruvate]: CHEBI:58702; formula C3H2O6P, charge -3; SMILES C=C(OP(=O)([O-])[O-])C(=O)[O-]
- H2O [water]: CHEBI:15377; formula H2O, charge 0; SMILES O
Right side:
- an N-acylneuraminate 9-phosphate [N-acylneuraminate 9-phosphate(3−)]: CHEBI:57537; formula C10H14NO12PR, charge -3; SMILES *C(=O)N[C@H]1[C@H]([C@H](O)[C@H](O)COP(=O)([O-])[O-])OC(O)(C(=O)[O-])C[C@@H]1O
- phosphate [hydrogenphosphate]: CHEBI:43474; formula HO4P, charge -2; SMILES O=P([O-])([O-])O
Reaction SMILES (left to right): *C(=O)N[C@H](C=O)[C@@H](O)[C@H](O)[C@H](O)COP(=O)([O-])[O-].C=C(OP(=O)([O-])[O-])C(=O)[O-].[H]O[H]>>*C(=O)N[C@@H]1[C@@H](O)CC(O)(C(=O)[O-])O[C@@]1([H])[C@H](O)[C@H](O)COP(=O)([O-])[O-].O=P([O-])([O-])O
Status: approved, chemically balanced.
General form of 1 reaction(s):
- aldehydo-N-acetyl-D-mannosamine 6-phosphate + phosphoenolpyruvate + H2O = N-acetylneuraminate 9-phosphate + phosphate (RHEA:80835)

Literature: PMID:10873658

Enzyme classification: EC 2.5.1.57, N-acylneuraminate-9-phosphate synthase
Gene Ontology function: GO:0047444 N-acylneuraminate-9-phosphate synthase activity
Cross-references: KEGG R02769
Rhea entry RHEA:13421.
